# nucleoid-associated protein
KEGG ortholog K06899
Symbol: ndpA

Functional classification:
- KEGG Orthology (KO) > Brite Hierarchies > Protein families: genetic information processing > Chromosome and associated proteins
- Chromosome and associated proteins > Prokaryotic type > Nucleoid associated proteins > Other nucleoid associated proteins

Genes in model organisms:
- Escherichia coli K-12 MG1655: yejK
- Pseudomonas aeruginosa PAO1: PA3849

Cross-references:
- COG: COG3081

References:
- Lee C and Marians KJ. Characterization of the nucleoid-associated protein YejK. J Biol Chem 288:31503-16 (2013) doi:10.1074/jbc.M113.494237
- Murphy LD et al. Identification of two new proteins in spermidine nucleoids isolated from Escherichia coli. J Bacteriol 181:3842-4 (1999) doi:10.1128/JB.181.12.3842-3844.1999
